RHOF (ras homolog gene family, member F (in filopodia))
Signalling relations curated in SPIKE. Organism: Homo sapiens.

- Member of: Rho GTPases (family)